C1b-C2b:*-*:C1c+C5a-C2b+C5a; C1c-C2b:O1a-*:C1b+S2a-C2b+S2a
KEGG reaction class RC03311 (atom-type changes at the reaction centre, the different atoms and the matched atoms)

Substrate-product pairs
* 3-(Methylthio)acryloyl-CoA / 3-Hydroxy-3-(methylthio)propanoyl-CoA

Reactions
* 3-(Methylthio)acryloyl-CoA + H2O <=> 3-Hydroxy-3-(methylthio)propanoyl-CoA (R10945)
